BAY u9773
organism not stated, Comparative Toxicogenomics Database, MeSH C071435

Interactions in context:
- BAY u9773 binds to and results in decreased activity of CYSLTR1 protein (PMID 15888248)
- BAY u9773 binds to and results in decreased activity of CYSLTR2 protein (PMID 15888248)
